N(4)-{beta-D-GlcNAc-(1->2)-alpha-D-Man-(1->3)-[beta-D-GlcNAc-(1->2)-alpha-D-Man-(1->6)]-beta-D-Man-(1->4)-beta-D-GlcNAc-(1->4)-beta-D-GlcNAc}-L-asparaginyl-[protein] (cpd42465) in ModelSEED biochemistry

Formed in:
- UDP-N-acetylglucosamine + N(4)-{beta-D-GlcNAc-(1->2)-alpha-D-Man-(1->3)-[alpha-D-Man-(1->6)]-beta-D-Man-(1->4)-beta-D-GlcNAc-(1->4)-beta-D-GlcNAc}-L-asparaginyl-[protein] <=> UDP + H+ + N(4)-{beta-D-GlcNAc-(1->2)-alpha-D-Man-(1->3)-[beta-D-GlcNAc-(1->2)-alpha-D-Man-(1->6)]-beta-D-Man-(1->4)-beta-D-GlcNAc-(1->4)-beta-D-GlcNAc}-L-asparaginyl-[protein] (rxn48797)
Consumed in:
- UDP-xylose + N(4)-{beta-D-GlcNAc-(1->2)-alpha-D-Man-(1->3)-[beta-D-GlcNAc-(1->2)-alpha-D-Man-(1->6)]-beta-D-Man-(1->4)-beta-D-GlcNAc-(1->4)-beta-D-GlcNAc}-L-asparaginyl-[protein] <=> UDP + H+ + N(4)-{beta-D-GlcNAc-(1->2)-alpha-D-Man-(1->3)-[beta-D-GlcNAc-(1->2)-alpha-D-Man-(1->6)]-[beta-D-Xyl-(1->2)]-beta-D-Man-(1->4)-beta-D-GlcNAcl-(1->4)-beta-D-GlcNAc}-L-asparaginyl-[protein] (rxn48632)
- GDP-beta-L-fucose + N(4)-{beta-D-GlcNAc-(1->2)-alpha-D-Man-(1->3)-[beta-D-GlcNAc-(1->2)-alpha-D-Man-(1->6)]-beta-D-Man-(1->4)-beta-D-GlcNAc-(1->4)-beta-D-GlcNAc}-L-asparaginyl-[protein] <=> GDP + H+ + N(4)-{beta-D-GlcNAc-(1->2)-alpha-D-Man-(1->3)-[beta-D-GlcNAc-(1->2)-alpha-D-Man-(1->6)]-beta-D-Man-(1->4)-beta-D-GlcNAcl-(1->4)-[alpha-L-Fuc-(1->6)]-beta-D-GlcNAc}-L-asparaginyl-[protein] (rxn48799)
- UDP-N-acetylglucosamine + N(4)-{beta-D-GlcNAc-(1->2)-alpha-D-Man-(1->3)-[beta-D-GlcNAc-(1->2)-alpha-D-Man-(1->6)]-beta-D-Man-(1->4)-beta-D-GlcNAc-(1->4)-beta-D-GlcNAc}-L-asparaginyl-[protein] <=> UDP + H+ + N(4)-{beta-D-GlcNAc-(1->2)-alpha-D-Man-(1->3)-[beta-D-GlcNAc-(1->4)]-[beta-D-GlcNAc-(1->2)-alpha-D-Man-(1->6)]-beta-D-Man-(1->4)-beta-D-GlcNAc-(1->4)-beta-D-GlcNAc}-L-asparaginyl-[protein] (rxn48990)
- UDP-N-acetylglucosamine + N(4)-{beta-D-GlcNAc-(1->2)-alpha-D-Man-(1->3)-[beta-D-GlcNAc-(1->2)-alpha-D-Man-(1->6)]-beta-D-Man-(1->4)-beta-D-GlcNAc-(1->4)-beta-D-GlcNAc}-L-asparaginyl-[protein] <=> UDP + H+ + N(4)-{beta-D-GlcNAc-(1->2)-[beta-D-GlcNAc-(1->4)]-alpha-D-Man-(1->3)-[beta-D-GlcNAc-(1->2)-alpha-D-Man-(1->6)]-beta-D-Man-(1->4)-beta-D-GlcNAcl-(1->4)-beta-D-GlcNAc}-L-asparaginyl-[protein] (rxn49028)
- GDP-beta-L-fucose + N(4)-{beta-D-GlcNAc-(1->2)-alpha-D-Man-(1->3)-[beta-D-GlcNAc-(1->2)-alpha-D-Man-(1->6)]-beta-D-Man-(1->4)-beta-D-GlcNAc-(1->4)-beta-D-GlcNAc}-L-asparaginyl-[protein] <=> GDP + H+ + N(4)-{beta-D-GlcNAc-(1->2)-alpha-D-Man-(1->3)-[beta-D-GlcNAc-(1->2)-alpha-D-Man-(1->6)]-beta-D-Man-(1->4)-beta-D-GlcNAc-(1->4)-[(1->4)-alpha-L-Fuc]-beta-D-GlcNAc}-L-asparaginyl-[protein] (rxn49625)